Relations of Homo sapiens pseudouridine 5'-phosphate(2-) in HumanCyc, through Pathway Commons
These relations were computed from reaction records, so a cited paper may support only one of the underlying steps.

pseudouridine 5'-phosphate(2-) is produced from D-ribofuranose 5-phosphate(2-); uracil.